One subsystem of iIS312, a genome-scale metabolic model of Trypanosoma cruzi Dm28c: 4 reactions and 6 genes.

1. 1 2 dihydroxy 3 keto 5 methylthiopentene dioxygenase  2 keto 4 methylthiobutyrate
   1 2 dihydroxy 3 keto 5 methylthiopentene + O2 → 2-keto-4-methylthiobutyrate + Formate  (cytosol)
   Genes: TCDM_02425 or TCDM_08011
   MetaNetX MNXR97494

2. Adenosylhomocysteinase, EC 3.3.1.1
   S-Adenosyl-L-homocysteine + H2O ⇌ Adenosine + L-Homocysteine  (cytosol)
   Genes: TCDM_07587
   Rhea 21708, 21710; KEGG R00192; MetaNetX MNXR95492

3. Methionine adenosyltransferase, EC 2.5.1.6
   ATP C10H12N5O13P3 + H2O + L-Methionine → S-Adenosyl-L-methionine + Phosphate + Diphosphate  (cytosol)
   Genes: TCDM_02068
   Rhea 21082, 21081; KEGG R00177; MetaNetX MNXR101407

4. Adenosylmethionine decarboxylase, EC 4.1.1.50
   S-Adenosyl-L-methionine + H+ → S-Adenosylmethioninamine + CO2  (cytosol)
   Genes: TCDM_02113 or TCDM_02116
   Rhea 15982, 15983; KEGG R00178; MetaNetX MNXR95455

Subsystem: *Methionine Metabolism